Automatic matches of the figure's words to Homo sapiens gene names (unchecked): NF2, SEMA3A, NRP2
Automatic matches of the figure's words to Mus musculus gene names (unchecked): Nf2, Sema3a, Nrp, Nrp2

Caption: VEGF/VEGFR signalling pathway in normal vs. NF2 Schwann cells [Avastin]: in normal Schwann cells VEGF (vascular endothelial growth factor), SEMA3A (semaphorin 3 A) and SEMAF (semaphorin F) molecules and VEGFR (VEGF receptors), NRP (neuropilin) and Plexin receptors are normally expressed; in NF2 Schwann cells VEGF are normally expressed vs. lower expressed VEGFR; in addition to that, in NF2 Schwann cells NRP and Plexin receptors are normally expressed vs. lower expressed SEMA3A and SEMAF molecules (see boxes). VEGF typically binds to VEGFR2 [Panel 1] inducing endothelial proliferation, migration and permeability; VEGF can also compete with SEMA3A to bind to Neuropilin (NRP) receptors directly or can form a bridge between VEGFR2 and NRP potentiating its signalling via VEGFR2 [Panel 2]; SEMA3A and SEMAF bind NRP1 and NRP2, respectively, to induce endothelial cell regression and diminished permeability [Panel 3]. Thus, Avastin [an anti-VEGF antibody], when administered in NF2 patients acts not only via VEGFR inhibition (as VEGFR are lower expressed in NF2 Schwann cells) but also because it displaces VEGF from binding to NRP and Plexin receptor, thus allowing SEMA3A and SEMAF to bind to these receptors inducing endothelial cell regression and diminished permeability [see Panel 3 (from Ruggieri et al., 2015 and Ruggieri et al., 2015 , adapted and modified).
Paper: Childhood neurofibromatosis type 2 (NF2) and related disorders: from bench to bedside and biologically targeted therapies. M. Ruggieri, et al. Acta Otorhinolaryngol Ital. 2016 Oct;36(5):345-367. PMC5225790, F13
Pathway figure: VEGF/VEGFR signalling pathway in normal vs
